Regulator: MIB2
Type: protein
Organism: Homo sapiens
Identifier: Q96AX9
Protein name: E3 ubiquitin-protein ligase MIB2

Targets:
1. MIB2 down-regulates the activity of RIPK1 by polyubiquitination at Lys377, Lys634. PMID 29642005
2. MIB2 up-regulates JAG2 by ubiquitination. PMID 15920166
3. MIB2 down-regulates the quantity of GRIN2B by ubiquitination. PMID 20604708
4. MIB2 destabilizes RIPK1 by ubiquitination at Lys377. PMID 29642005